N-acetylneuraminate metabolism in Mus musculus (Mouse)

Class: Amino-sugar metabolism

Member: Cytidine monophosphate-N-acetylneuraminic acid hydroxylase, gene Cmah, UniProt Q61419, EC 1.14.18.2
  CMP-N-acetyl-beta-neuraminate + 2 Fe(II)-[cytochrome b5] + O2 + 2 H(+) = CMP-N-glycoloyl-beta-neuraminate + 2 Fe(III)-[cytochrome b5] + H2O [RHEA:16145] PMID:1587278, PMID:22692205, PMID:8132639
  Cofactors: [2Fe-2S] cluster
  Location: Cytoplasm. [Isoform 2]: Endoplasmic reticulum
Member: N-acylneuraminate cytidylyltransferase, gene Cmas, UniProt Q99KK2, EC 2.7.7.43
  an N-acylneuraminate + CTP => a CMP-N-acyl-beta-neuraminate + diphosphate [RHEA:11344] PMID:11479279, PMID:11893746, PMID:19666032, PMID:9689047
  N-acetylneuraminate + CTP => CMP-N-acetyl-beta-neuraminate + diphosphate [RHEA:80843] PMID:11479279, PMID:11893746, PMID:19666032, PMID:9689047
  Location: Nucleus
  Evidence for the pathway: experimental (PMID:11893746, PMID:19666032, PMID:9689047)
